EC 2.7.11.26: tau-protein kinase (BRENDA) (part 1 of 9)

Protein in Homo sapiens: GSK3B (P49841) [Delcommenne 1998, Lau 1999, Rhoads 1999, Stambolic 1994, Ali 2001, Kang 2009, Saitoh 2009, Kim 2009, Nehme 2015, Ye 2013, Saeki 2011, Hanger 2011, Kumar Dasappa 2013, Jiang 2015, Cortes-Gomez 2020]; human [Song 1995, Hoshi 1996, Imahori 1997, Aoki 2000, Evans 2000, Lund 2001, Mukai 2002]; human; HEK 293 cells [Rank 2002]; studied in [Aoki 2004, Cho 2003, Hamdane 2003, Hernandez 2004, Cho 2004, Stoothoff 2005, Zhang 2006, Ma 2006, Lambourne 2005, Chun 2004, Kitano-Takahashi 2007, Sato 2006, Lebouvier 2008, Kotliarova 2008, Yamauchi 2010, Boom 2009, Ye 2009, Song 2009, Koh 2009, Gimenez-Cassina 2009, Wu 2009, Dobocan 2009, Goodarzi 2009, Chan 2009, Cheenpracha 2009]; studied in [van Eersel 2009, Castano 2010, LaPointe 2009, Miura 2009b, Osakada 2009, Takahashi-Yanaga 2009, Deming 2009, Jahnke 2009, Voss 2009, Manceur 2009, Greco 2009, Santo 2010, Thompson 2009, Ranganadha Reddy 2014]; isozyme CKIdelta [Hanger 2007]; TTBK2 (Q6IQ55) [Liao 2015, Marcotte 2020, Nieding 2016, Bernatik 2020]; TTBK1 (Q5TCY1) [Lund 2012, Xu 2010, Ikezu 2020, Nozal 2019, Jana 2020]; GSK3A (P49840), GSK3B (P49841) (GSK3A (P49840): isozyme alpha; GSK3B (P49841): isozyme beta) [Buescher 2010]; GSK3A (P49840), GSK3B (P49841) (GSK3A (P49840): GSKalpha; GSK3B (P49841): GSKbeta) [Soutar 2010]; TTBK1 (Q5TCY1), TTBK2 (Q6IQ55) [Bao 2021]; CSNK1D (P48730), GSK3B (P49841) [Llorach-Pares 2018]
Reaction and mechanism in Homo sapiens: ATP + [tau-protein] = ADP + O-phospho-[tau-protein] (activation loop structure, substrate binding structure, and catalytic site structure and mechanism) [Aoki 2004]
Natural substrates and products in Homo sapiens: enzyme forms part of the wingless signalling pathway. GSK-3beta activity is negatively regulated by phosphorylation on serine 9 and positively regulated by phosphorylation on tyrosine 216. Enzyme may also be regulated at the transcriptional level [Lau 1999]; enzyme of the lithium-sensitive wnt signaling pathway [Rhoads 1999]; implicated in cell-fate determination and differentiation, phosphorylates several regulatory proteins that are activated by dephosphorylation in response to hormones or growth factors [Stambolic 1994]; ATP + protein tau -> ADP + protein tau phosphate [Song 1995, Aoki 2000, Evans 2000, Lund 2001, Mukai 2002, Rank 2002, LaPointe 2009, Jahnke 2009, Santo 2010, Thompson 2009]; ATP + protein tau -> ADP + protein tau phosphate (regulates PDH and participates in energy metabolism and acetylcholine synthesis) [Hoshi 1996]; ATP + protein tau -> ADP + protein tau phosphate (prior phosphorylation of tau by isoenzyme TPKII strongly enhances the action of TPKI) [Imahori 1997]; the enzyme participates in Alzheimer's disease [Aoki 2004]; ATP + [tau-protein] -> ADP + O-phospho-[tau-protein] [Cho 2003, Hernandez 2004, Zhang 2006, Lambourne 2005, Nehme 2015, Ye 2013, Saeki 2011, Lund 2012, Xu 2010, Kumar Dasappa 2013, Buescher 2010, Ranganadha Reddy 2014, Jiang 2015]; phosphorylated tau is important in cytoskeleton assembly [Cho 2003]; ATP + [tau-protein] -> ADP + O-phospho-[tau-protein] (cdk5 associated with p25) [Hamdane 2003]; abnormal phosphorylation of tau in dividing cells leads to its accumulation in the cytosol as microtubule-free form, Cdk5 is involved in neurodegenerative mechanisms [Hamdane 2003]; ATP + SC35 -> ADP + phosphorylated SC35 (substrate prephosphorylated SC35, SC35 is a member of the SR family of serine/arginine-rich splicing factors) [Hernandez 2004]; GSK-3 affects the tau-mRNA splicing of exon 10 via phosphorylation of the splicing factors of the serine/arginine-rich splicing factor SR family, e.g. SC35, leading to priming and dislocation of the splicing factor, aberrant tau splicing contributes to tauopathies including Alzheimer's disease, overview [Hernandez 2004]; ATP + [tau-protein] -> ADP + O-phospho-[tau-protein] (phosphorylation of tau, especially at the primed epitope T231 negatively regulates tau-microtubule interactions, different effects of phosphorylation on primed T231 and unprimed S396/S404 epitopes of tau, overview) [Cho 2004]; ATP + [tau-protein] -> ADP + O-phospho-[tau-protein] (tau is primarily found in neurons, regulation of tau phosphorylation by GSK3beta via interaction with FRAT-1 and FRAT-2, i.e. frequently rearranged in advanced T-cell lymphoma proteins) [Stoothoff 2005]
Natural substrates and products in Homo sapiens: GSK3beta and PKA work coordinatedly on tau phosphorylation [Zhang 2006]; ATP + [tau-protein] -> ADP + O-phospho-[tau-protein] (tau phosphorylation by GSK-3beta is involved in development of neurodegenerative Alzheimer's disease, the tau phosphorylation activity by GSK-3beta is further increased by soluble toxic beta-amyloid oligomers, overview) [Ma 2006]; naturally occurring V717I mutation of the amyloid precursor protein APP in a CT100 fragment of organisms with Alzheimer's disease leads to augmented age-dependent tau phosphorylation, followed by increased activation status of mitogen-activated protein kinase family members, e.g. ERK1/2, p38, and c-Jun NH2-terminal kinase, compared to the wild-type organism, naturally occurring V337M mutation of tau protein of patients suffering from Alzheimer's disease leads to age-dependent memory deficits [Lambourne 2005]; ATP + [tau-protein] -> ADP + O-phospho-[tau-protein] (protein 14-3-3 mediates phosphorylation of microtubule-associated protein tau by serum- and glucocorticoid-induced protein kinase 1 SGK1, which forms an activated ternary complex with protein 14-3-3theta) [Chun 2004]; protein 14-3-3 facilitates tau phosphorylation by SGK1 and regulates its subcellular localization in the nucleus or cytoplasm, overview [Chun 2004]; ATP + tau protein -> ADP + phosphorylated tau protein (tau in Alzheimer disease brain is highly phosphorylated and aggregates into paired helical filaments comprising characteristic neurofibrillary tangles, overview) [Hanger 2007]; ATP + beta-catenin -> ADP + phosphorylated beta-catenin [Santo 2010]; ATP + c-Myc -> ADP + phosphorylated c-Myc [Santo 2010]; ATP + cyclin D -> ADP + phosphorylated cyclin D [Santo 2010]; ATP + cyclin E -> ADP + phosphorylated cyclin E [Santo 2010]; ATP + glycogen synthase -> ADP + glycogen synthase phosphate [Santo 2010]; ATP + nuclear factor-kappaB -> ADP + phosphorylated nuclear factor-kappaB [Santo 2010]; ATP + p53 -> ADP + phosphorylated p53 [Santo 2010]; ATP + amyloid precursor protein -> ADP + phosphorylated amyloid precursor protein [Thompson 2009]; ATP + [amyloid precursor protein] -> ADP + O-phospho-[amyloid precursor protein] (phosphorylation of the intracellular domain Thr668 of APP by GSK-3beta) [Saeki 2011]; ATP + tubulin -> ADP + phospho-tubulin [Liao 2015]; ATP + [tau-protein] -> ADP + O-phospho-[tau-protein] (phosphorylation at Ser208 and Ser210) [Liao 2015]; in addition to autophosphorylation, known phosphorylation substrates of TTBK2 include tau, tubulin, CEP164, CEP97, and TDP-43, a neurodegeneration-associated protein. The enzyme binds to CEP164, a centriolar protein, and EB1, a microtubule plus-end tracking protein [Liao 2015]
Natural substrates and products in Homo sapiens: ATP + [tau-protein] -> ADP + O-phospho-[tau-protein] (tau isoforms in the human central nervous system and GSK-3 phosphorylation sites. Isozymes GSK-3alpha and GSK-3beta1/2 differentially phosphorylate tau, e.g. Ser396 in tau is phosphorylated by both splice variants, whereas Ser199 is a significant target of GSK-3beta1, but not of GSK-3beta2 activity) [Hanger 2011]; ATP + [tau-protein] -> ADP + O-phospho-[tau-protein] (phoshorylation at residues Ser404, Ser199, Ser202 and Thr231) [Soutar 2010]; glycogen synthase kinase-3 isoforms have distinct substrate preference in the brain, overview [Soutar 2010]; glycogen synthase kinase-3 isoforms have distinct substrate preference in the brain. There are GSK3 substrates with preference for GSK3beta1 over GSK3beta2, and others that hold no distinction, suggesting different modes of interaction with GSK3, overview [Soutar 2010]; ATP + tau-protein -> ADP + O-phospho-tau-protein (tau tubulin kinase 2 phosphorylates tau-protein at Ser208 and Ser210) [Marcotte 2020]; ATP + tau-protein -> ADP + O-phospho-tau-protein [Ikezu 2020, Bao 2021, Nieding 2016, Cortes-Gomez 2020, Llorach-Pares 2018]; ATP + tau-protein; comment, then products: isoform TTBK1 is the isoform responsible for tau phosphorylation at epitopes enriched in tauopathies such as serine 422 ADP + O-phospho-tau-protein [Bao 2021]; ATP + alpha-actin -> ADP + p35 [Nozal 2019]; ATP + mu-calpain -> ADP + calpastatin [Nozal 2019]; ATP + tau-protein -> ADP + O-phospho-tau-protein (isoform TTBK1 phosphorylates tau-protein at Ser198, Ser199, Ser202 and Ser422) [Nozal 2019]; ATP + TDP-43 -> ADP + phosphorylated TDP-43 [Nozal 2019]; ATP + tau-protein -> ADP + O-phospho-tau-protein (phosphorylation on Ser198, Ser199, Ser202, and Ser422) [Jana 2020]; ATP + CCDC92 -> ADP + phosphorylated CCDC92 [Bernatik 2020]; ATP + CEP164 -> ADP + phosphorylated CEP164 (TTBK2-induced phosphorylations of CEP164 modulate its function, which in turn seems relevant for the process of cilia formation) [Bernatik 2020]; ATP + CEP83 -> ADP + phosphorylated CEP83 [Bernatik 2020]; ATP + CEP89 -> ADP + phosphorylated CEP89 [Bernatik 2020]; ATP + DVL3 -> ADP + phosphorylated DVL3 [Bernatik 2020]; ATP + Rabin8 -> ADP + phosphorylated Rabin8 [Bernatik 2020]
Substrates and products in Homo sapiens: glycogen synthase + ATP -> phosphorylated glycogen synthase + ADP [Delcommenne 1998]; glycogen synthase + ATP -> phosphorylated glycogen synthase + ADP (proline-directed kinase) [Lau 1999]; protein tau + ATP -> phosphorylated protein tau + ADP (the microtubule-associated protein tau is the principal component of the paired helical filaments - PHFs - found in the brains of patients with Alzheimer disease, and PHF-tau is hyperphosphorylated) [Lau 1999]; ATP + DIWKKFELLPTPPLSPSRRSG -> ADP + DIWKKFELLP(P)TPPL(P)SPSRRSG (c-Myc) [Ali 2001]; ATP + DIWKKFELVPSPPTSPPWGL -> ADP + DIWKKFELVP(P)SPPT(P)SPPWGL (L-myc) [Ali 2001]; ATP + EEPQTVPEMPGETPPLSPIDMESQER -> ADP + EEPQTVPEMPGE(P)TPPL(P)SPIDMESQER (c-Jun) [Ali 2001]; ATP + FXVEXTPXCFSRXSSLSSLS -> ADP + ? [Ali 2001]; ATP + LLNASGSTSTPAPSRTASFSESR -> ADP + LLNASGSTS(P)TPAP(P)SRTASFSESR (ATP-citrate lyase) [Ali 2001]; ATP + SPPLSPIDMETQER -> ADP + (P)SPPLSPIDME(P)TQER (JunD) [Ali 2001]; ATP + SPVVSGDT(P)SPR -> ADP + ? [Ali 2001]; ATP + TPPKSPSAAK -> ADP + TPPK(P)SPSAAK (protein tau) [Ali 2001]; ATP + protein tau -> ADP + protein tau phosphate (enzyme can also phosphorylate bovine tau) [Song 1995]; ATP + protein tau -> ADP + protein tau phosphate (phosphorylates tau protein into Alzheimer disease-like forms, resulting in neuronal death) [Hoshi 1996]; ATP + pyruvate dehydrogenase -> ADP + pyruvate dehydrogenase phosphate (PDH is phosphorylated and inactivated in vitro and also in betaA-treated hippocampal cultures, resulting in mitochondrial dysfunction which will contribute to neuronal death) [Hoshi 1996]; ATP + histone H1 -> ADP + histone H1 phosphate (isoenzyme TPKII) [Imahori 1997]; ATP + MAP2 -> ADP + MAP2 phosphate (isoenzyme TPKII) [Imahori 1997]; ATP + protein tau -> ADP + protein tau phosphate [Imahori 1997, Lebouvier 2008, Boom 2009, Saitoh 2009, Ye 2009, Koh 2009, Gimenez-Cassina 2009, van Eersel 2009, Castano 2010, Greco 2009]; ATP + protein tau -> ADP + protein tau phosphate (6 isoforms of human tau expressed in adult human brain) [Lund 2001]; ATP + protein tau -> ADP + protein tau phosphate (when a beta-mediated aggregated tau is used as a substrate for TPKII, an 8fold increase in the rate of TPKII-mediated tau phosphorylation is observed) [Rank 2002]; ATP + [tau-protein] -> ADP + O-phospho-[tau-protein] [Aoki 2004, Cho 2004, Ma 2006, Lund 2012]; substrate specificity of GSK3beta [Aoki 2004]; ATP + [tau-protein] -> ADP + O-phospho-[tau-protein] (phosphorylation at the C-terminus, lower activity with C-terminally truncated tau D421 compared to the wild-type tau, the truncated tau protein forms sarcosyl-insoluble aggregates) [Cho 2003]
Substrates and products in Homo sapiens: GSK3beta catalyzes tau phosphorylation in brain, but phosphorylation of glycogen synthase and other proteins, EC 2.7.11.1, in different tissues [Cho 2003, Cho 2004, Stoothoff 2005]; ATP + [tau-protein] -> ADP + O-phospho-[tau-protein] (cdk5 associated with p25, recombinant bacterially expressed human tau protein as substrate, phosphorylation of the AT8 and AT180 epitopes, and at T231 of the Alzheimer's mitotic epitope TG-3) [Hamdane 2003]; ATP + RSRSRSRSRSRSPPPVSK -> ADP + phosphorylated RSRSRSRSRSRSPPPVSK (SC35-derived peptide 180-197, recombinant GSK-3beta) [Hernandez 2004]; ATP + SC35 -> ADP + phosphorylated SC35 (substrate prephosphorylated SC35, SC35 is a member of the SR family of serine/arginine-rich splicing factors, recombinant GSK-3beta) [Hernandez 2004]; ATP + [FRAT-2 protein] -> ADP + phosphorylated [FRAT-2 protein] (i.e. frequently rearranged in advanced T-cell lymphoma protein 2, phosphorylation by GSK3beta) [Stoothoff 2005]; ATP + [tau-protein] -> ADP + O-phospho-[tau-protein] (phosphorylation of primed and unprimed sites by GSK3beta, wild-type and recombinant tau, recombinant GSK3beta S9A) [Stoothoff 2005]; GSK3beta, EC 2.7.11.1, and PKA, EC 2.7.11.11, catalyze tau phosphorylation in brain, but phosphorylation of glycogen synthase and other proteins in different tissues [Zhang 2006]; ATP + FITC-GSRSRTPSLP -> ADP + FITC-GSRSRTP-phosphoserine-LP (synthetic fluorescence-labeled peptide substrate derived from residues 207-216 of tau protein, phosphorylation of S214 by SGK1) [Chun 2004]; ATP + [tau-protein] -> ADP + O-phospho-[tau-protein] (phosphorylation of S214 by SGK1, recombinant tau S214A is no substrate) [Chun 2004]; ATP + tau protein -> ADP + phosphorylated tau protein (determination of several phosphorylation sites, e.g. Ser258, Ser289, Ser262, and Ser356 within the microtubule-binding repeats or at Ser184 and Ser185 of the central region, for casein kinase I, casein kinase 2, and glycogen synthase kinase-3beta in insoluble tau, PHF-tau, extracted from Alzheimer brain and of tau from control healthy brain by mass spectrometry, overview) [Hanger 2007]; ATP + protein tau -> ADP + protein tau phosphate (TTBK2 (1-331) phosphorylates residues Ser208 and Ser210) [Kitano-Takahashi 2007]; ATP + protein tau -> ADP + protein tau phosphate (direct tau phosphorylation by TTBK1 at Ser198, Ser199, Ser202 and Ser422) [Sato 2006]; ATP + alpha-synuclein -> ADP + phosphorylated alpha-synuclein [Lebouvier 2008]; ATP + beta-catenin -> ADP + phosphorylated beta-catenin [Yamauchi 2010, Koh 2009, Osakada 2009, Takahashi-Yanaga 2009, Manceur 2009]

References:
[Delcommenne 1998] Delcommenne, M.; Tan, C.; Gray, V.; Rue, L.; Woodgett, J.; Dedhar, S. Phosphoinositide-3-OH kinase-dependent regulation of glycogen synthase kinase 3 and protein kinase B/AKT by the integrin-linked kinase (1998), Proc. Natl. Acad. Sci. USA, 95, 11211-11216.
[Lau 1999] Lau, K.F.; Miller, C.C.; Anderton, B.H.; Shaw, P.C. Molecular cloning and characterization of the human glycogen synthase kinase-3beta promoter (1999), Genomics, 60, 121-128.
[Rhoads 1999] Rhoads, A.R.; Karkera, J.D.; Detera-Wadleigh, S.D. Radiation hybrid mapping of genes in the lithium-sensitive wnt signaling pathway (1999), Mol. Psychiatry, 4, 437-442.
[Stambolic 1994] Stambolic, V.; Woodgett, J.R. Mitogen inactivation of glycogen synthase kinase-3 beta in intact cells via serine 9 phosphorylation (1994), Biochem. J., 303, 701-704.
[Ali 2001] Ali, A.; Hoeflich, K.P.; Woodgett, J.R. Glycogen synthase kinase-3: properties, functions, and regulation (2001), Chem. Rev., 101, 2527-2540.
[Song 1995] Song, J.S.; Yang, S.D. tau Protein kinase I/GSK-3b/kinase FA in heparin phosphorylates Tau on Ser199, Thr231, Ser235, Ser262, Ser369, and Ser400 sites phosphorylated in Alzheimer disease brain (1995), J. Protein Chem., 14, 95-105.
[Hoshi 1996] Hoshi, M.; Takashima, A.; Noguchi, K.; Murayama, M.; Sato, M.; Kondo, S.; Saitoh, Y.; Ishiguro, K.; Hoshino, T.; Imahori, K. Regulation of mitochondrial pyruvate dehydrogenase activity by tau protein kinase I/glycogen synthase kinase 3beta in brain (1996), Proc. Natl. Acad. Sci. USA, 93, 2719-2723.
[Imahori 1997] Imahori, K.; Uchida, T. Physiology and pathology of tau protein kinases in relation to Alzheimer's disease (1997), J. Biochem., 121, 179-188.
[Aoki 2000] Aoki, M.; Iwamoto-Sugai, M.; Sugiura, I.; Sasaki, C.; Hasegawa, T.; Okumura, C.; Sugio, S.; Kohno, T.; Matsuzaki, T. Expression, purification and crystallization of human tau-protein kinase I/glycogen synthase kinase-3beta (2000), Acta Crystallogr. Sect. D, 56, 1464-1465.
[Evans 2000] Evans, D.B.; Rank, K.B.; Bhattacharya, K.; Thomsen, D.R.; Gurney, M.E.; Sharma, S.K. tau Phosphorylation at serine 396 and serine 404 by human recombinant tau protein kinase II inhibits tau's ability to promote microtubule assembly (2000), J. Biol. Chem., 275, 24977-24983.
[Lund 2001] Lund, E.T.; McKenna, R.; Evans, D.B.; Sharma, S.K.; Mathews, W.R. Characterization of the in vitro phosphorylation of human tau by tau protein kinase II (cdk5/p20) using mass spectrometry (2001), J. Neurochem., 76, 1221-1232.
[Mukai 2002] Mukai, F.; Ishiguro, K.; Sano, Y.; Fujita, S.C. Alternative splicing isoform of tau protein kinase I/glycogen synthase kinase 3beta (2002), J. Neurochem., 81, 1073-1083.
[Rank 2002] Rank, K.B.; Pauley, A.M.; Bhattacharya, K.; Wang, Z.; Evans, D.B.; Fleck, T.J.; Johnston, J.A.; Sharma, S.K. Direct interaction of soluble human recombinant tau protein with Abeta 1-42 results in tau aggregation and hyperphosphorylation by tau protein kinase II (2002), FEBS Lett., 514, 263-268.
[Aoki 2004] Aoki, M.; Yokota, T.; Sugiura, I.; Sasaki, C.; Hasegawa, T.; Okumura, C.; Ishiguro, K.; Kohno, T.; Sugio, S.; Matsuzaki, T. Structural insight into nucleotide recognition in tau-protein kinase I/glycogen synthase kinase 3 beta (2004), Acta Crystallogr. Sect. D, 60, 439-446.
[Cho 2003] Cho, J.H.; Johnson, G.V. Glycogen synthase kinase 3beta phosphorylates tau at both primed and unprimed sites. Differential impact on microtubule binding (2003), J. Biol. Chem., 278, 187-193.
[Hamdane 2003] Hamdane, M.; Sambo, A.V.; Delobel, P.; Begard, S.; Violleau, A.; Delacourte, A.; Bertrand, P.; Benavides, J.; Buee, L. Mitotic-like tau phosphorylation by p25-Cdk5 kinase complex (2003), J. Biol. Chem., 278, 34026-34034.
[Hernandez 2004] Hernandez, F.; Perez, M.; Lucas, J.J.; Mata, A.M.; Bhat, R.; Avila, J. Glycogen synthase kinase-3 plays a crucial role in tau exon 10 splicing and intranuclear distribution of SC35. Implications for Alzheimer's disease (2004), J. Biol. Chem., 279, 3801-3806.
[Cho 2004] Cho, J.H.; Johnson, G.V. Glycogen synthase kinase 3 beta induces caspase-cleaved tau aggregation in situ (2004), J. Biol. Chem., 279, 54716-54723.
[Stoothoff 2005] Stoothoff, W.H.; Cho, J.H.; McDonald, R.P.; Johnson, G.V. FRAT-2 preferentially increases glycogen synthase kinase 3 beta-mediated phosphorylation of primed sites, which results in enhanced tau phosphorylation (2005), J. Biol. Chem., 280, 270-276.
[Zhang 2006] Zhang, Y.; Li, H.L.; Wang, D.L.; Liu, S.J.; Wang, J.Z. A transitory activation of protein kinase-A induces a sustained tau hyperphosphorylation at multiple sites in N2a cells-imply a new mechanism in Alzheimer pathology (2006), J. Neural Transm., 2, 1-11.
[Ma 2006] Ma, Q.L.; Lim, G.P.; Harris-White, M.E.; Yang, F.; Ambegaokar, S.S.; Ubeda, O.J.; Glabe, C.G.; Teter, B.; Frautschy, S.A.; Cole, G.M. Antibodies against beta-amyloid reduce abeta oligomers, glycogen synthase kinase-3beta activation and tau phosphorylation in vivo and in vitro (2006), J. Neurosci. Res., 83, 374-384.
[Lambourne 2005] Lambourne, S.L.; Sellers, L.A.; Bush, T.G.; Choudhury, S.K.; Emson, P.C.; Suh, Y.H.; Wilkinson, L.S. Increased tau phosphorylation on mitogen-activated protein kinase consensus sites and cognitive decline in transgenic models for Alzheimer's disease and FTDP-17: evidence for distinct molecular processes underlying tau abnormalities (2005), Mol. Cell. Biol., 25, 278-293.
[Chun 2004] Chun, J.; Kwon, T.; Lee, E.J.; Kim, C.H.; Han, Y.S.; Hong, S.K.; Hyun, S.; Kang, S.S. 14-3-3 Protein mediates phosphorylation of microtubule-associated protein tau by serum- and glucocorticoid-induced protein kinase 1 (2004), Mol. Cells, 18, 360-368.
[Hanger 2007] Hanger, D.P.; Byers, H.L.; Wray, S.; Leung, K.Y.; Saxton, M.J.; Seereeram, A.; Reynolds, C.H.; Ward, M.A.; Anderton, B.H. Novel phosphorylation sites in tau from Alzheimer brain support a role for casein kinase 1 in disease pathogenesis (2007), J. Biol. Chem., 282, 23645-23654.
[Kitano-Takahashi 2007] Kitano-Takahashi, M.; Morita, H.; Kondo, S.; Tomizawa, K.; Kato, R.; Tanio, M.; Shirota, Y.; Takahashi, H.; Sugio, S.; Kohno, T. Expression, purification and crystallization of a human tau-tubulin kinase 2 that phosphorylates tau protein (2007), Acta Crystallogr. Sect. F, 63, 602-604.
[Sato 2006] Sato, S.; Cerny, R.L.; Buescher, J.L.; Ikezu, T. Tau-tubulin kinase 1 (TTBK1), a neuron-specific tau kinase candidate, is involved in tau phosphorylation and aggregation (2006), J. Neurochem., 98, 1573-1584.
[Lebouvier 2008] Lebouvier, T.; Scales, T.M.; Hanger, D.P.; Geahlen, R.L.; Lardeux, B.; Reynolds, C.H.; Anderton, B.H.; Derkinderen, P. The microtubule-associated protein tau is phosphorylated by Syk (2008), Biochim. Biophys. Acta, 1783, 188-192.
[Kotliarova 2008] Kotliarova, S.; Pastorino, S.; Kovell, L.C.; Kotliarov, Y.; Song, H.; Zhang, W.; Bailey, R.; Maric, D.; Zenklusen, J.C.; Lee, J.; Fine, H.A. Glycogen synthase kinase-3 inhibition induces glioma cell death through c-MYC, nuclear factor-kappaB, and glucose regulation (2008), Cancer Res., 68, 6643-6651.
[Yamauchi 2010] Yamauchi, K.; Kurosaka, A. Expression and function of glycogen synthase kinase-3 in human hair follicles (2010), Arch. Dermatol. Res., 302, 263-270.
[Boom 2009] Boom, A.; Authelet, M.; Dedecker, R.; Frederick, C.; Van Heurck, R.; Daubie, V.; Leroy, K.; Pochet, R.; Brion, J.P. Bimodal modulation of tau protein phosphorylation and conformation by extracellular Zn2+ in human-tau transfected cells (2009), Biochim. Biophys. Acta, 1793, 1058-1067.
[Kang 2009] Kang, N.S.; Lee, G.N.; Kim, C.H.; Bae, M.A.; Kim, I.; Cho, Y.S. Identification of small molecules that inhibit GSK-3beta through virtual screening (2009), Bioorg. Med. Chem. Lett., 19, 533-537.
[Saitoh 2009] Saitoh, M.; Kunitomo, J.; Kimura, E.; Hayase, Y.; Kobayashi, H.; Uchiyama, N.; Kawamoto, T.; Tanaka, T.; Mol, C.D.; Dougan, D.R.; Textor, G.S.; Snell, G.P.; Itoh, F. Design, synthesis and structure-activity relationships of 1,3,4-oxadiazole derivatives as novel inhibitors of glycogen synthase kinase-3beta (2009), Bioorg. Med. Chem., 17, 2017-2029.
[Ye 2009] Ye, Q.; Xu, G.; Lv, D.; Cheng, Z.; Li, J.; Hu, Y. Synthesis and biological evaluation of novel 4-azaindolyl-indolyl-maleimides as glycogen synthase kinase-3beta (GSK-3beta) inhibitors (2009), Bioorg. Med. Chem., 17, 4302-4312.
[Song 2009] Song, S.; Mazurek, N.; Liu, C.; Sun, Y.; Ding, Q.Q.; Liu, K.; Hung, M.C.; Bresalier, R.S. Galectin-3 mediates nuclear beta-catenin accumulation and Wnt signaling in human colon cancer cells by regulation of glycogen synthase kinase-3beta activity (2009), Cancer Res., 69, 1343-1349.
[Koh 2009] Koh, S.H.; Kim, S.H.; Kim, H.T. Role of glycogen synthase kinase-3 in L-DOPA-induced neurotoxicity (2009), Expert. Opin. Drug Metab. Toxicol., 5, 1359-1368.
[Gimenez-Cassina 2009] Gimenez-Cassina, A.; Lim, F.; Cerrato, T.; Palomo, G.M.; Diaz-Nido, J. Mitochondrial hexokinase II promotes neuronal survival and acts downstream of glycogen synthase kinase-3 (2009), J. Biol. Chem., 284, 3001-3011.
[Wu 2009] Wu, C.H.; Yeh, S.H.; Tsay, Y.G.; Shieh, Y.H.; Kao, C.L.; Chen, Y.S.; Wang, S.H.; Kuo, T.J.; Chen, D.S.; Chen, P.J. Glycogen synthase kinase-3 regulates the phosphorylation of severe acute respiratory syndrome coronavirus nucleocapsid protein and viral replication (2009), J. Biol. Chem., 284, 5229-5239.
[Dobocan 2009] Dobocan, M.C.; Sadvakassova, G.; Congote, L.F. Chaperonin 10 as an endothelial-derived differentiation factor: role of glycogen synthase kinase-3 (2009), J. Cell. Physiol., 219, 470-476.
[Goodarzi 2009] Goodarzi, M.; Freitas, M.P.; Jensen, R. Feature selection and linear/nonlinear regression methods for the accurate prediction of glycogen synthase kinase-3beta inhibitory activities (2009), J. Chem. Inf. Model., 49, 824-832.
[Chan 2009] Chan, M.M.; Cheung, B.K.; Li, J.C.; Chan, L.L.; Lau, A.S. A role for glycogen synthase kinase-3 in antagonizing mycobacterial immune evasion by negatively regulating IL-10 induction (2009), J. Leukoc. Biol., 86, 283-291.
[Kim 2009] Kim, K.H.; Gaisina, I.; Gallier, F.; Holzle, D.; Blond, S.Y.; Mesecar, A.; Kozikowski, A.P. Use of molecular modeling, docking, and 3D-QSAR studies for the determination of the binding mode of benzofuran-3-yl-(indol-3-yl)maleimides as GSK-3beta inhibitors (2009), J. Mol. Model., 15, 1463-1479.
[Cheenpracha 2009] Cheenpracha, S.; Zhang, H.; Mar, A.M.; Foss, A.P.; Foo, S.H.; Lai, N.S.; Jee, J.M.; Seow, H.F.; Ho, C.C.; Chang, L.C. Yeast glycogen synthase kinase-3beta pathway inhibitors from an organic extract of Streptomyces sp. (2009), J. Nat. Prod., 72, 1520-1523.
[van Eersel 2009] van Eersel, J.; Bi, M.; Ke, Y.D.; Hodges, J.R.; Xuereb, J.H.; Gregory, G.C.; Halliday, G.M.; Goetz, J.; Kril, J.J.; Ittner, L.M. Phosphorylation of soluble tau differs in Picks disease and Alzheimers disease brains (2009), J. Neural Transm., 116, 1243-1251.
[Castano 2010] Castano, Z.; Gordon-Weeks, P.R.; Kypta, R.M. The neuron-specific isoform of GSK-3beta is required for axon growth (2010), J. Neurochem., 113, 117-130.
[LaPointe 2009] LaPointe, N.E.; Morfini, G.; Pigino, G.; Gaisina, I.N.; Kozikowski, A.P.; Binder, L.I.; Brady, S.T. The amino terminus of tau inhibits kinesin-dependent axonal transport: implications for filament toxicity (2009), J. Neurosci. Res., 87, 440-451.
[Miura 2009b] Miura, T.; Nishihara, M.; Miki, T. Drug development targeting the glycogen synthase kinase-3beta (GSK-3beta)-mediated signal transduction pathway: role of GSK-3beta in myocardial protection against ischemia/reperfusion injury (2009), J. Pharmacol. Sci., 109, 162-167.
[Osakada 2009] Osakada, F.; Takahashi, M. Drug development targeting the glycogen synthase kinase-3beta (GSK-3beta)-mediated signal transduction pathway: targeting the Wnt pathway and transplantation therapy as strategies for retinal repair (2009), J. Pharmacol. Sci., 109, 168-173.
[Takahashi-Yanaga 2009] Takahashi-Yanaga, F.; Sasaguri, T. Drug development targeting the glycogen synthase kinase-3beta (GSK-3beta)-mediated signal transduction pathway: Inhibitors of the Wnt/beta-catenin signaling pathway as novel anticancer drugs (2009), J. Pharmacol. Sci., 109, 179-183.
[Deming 2009] Deming, D.; Geiger, P.; Chen, H.; Kunnimalaiyaan, M.; Holen, K. ZM336372 induces apoptosis associated with phosphorylation of GSK-3beta in pancreatic adenocarcinoma cell lines (2009), J. Surg. Res., 161, 28-32.
[Jahnke 2009] Jahnke, H.G.; Rothermel, A.; Sternberger, I.; Mack, T.G.; Kurz, R.G.; Paenke, O.; Striggow, F.; Robitzki, A.A. An impedimetric microelectrode-based array sensor for label-free detection of tau hyperphosphorylation in human cells (2009), Lab Chip, 9, 1422-1428.
[Voss 2009] Voss, K.; Gamblin, T.C. GSK-3beta phosphorylation of functionally distinct tau isoforms has differential, but mild effects (2009), Mol. Neurodegener., 4, 18.
[Manceur 2009] Manceur, A.P.; Driscoll, B.D.; Sun, W.; Audet, J. Selective enhancement of the uptake and bioactivity of a TAT-conjugated peptide inhibitor of glycogen synthase kinase-3 (2009), Mol. Ther., 17, 500-507.
[Greco 2009] Greco, S.J.; Sarkar, S.; Casadesus, G.; Zhu, X.; Smith, M.A.; Ashford, J.W.; Johnston, J.M.; Tezapsidis, N. Leptin inhibits glycogen synthase kinase-3beta to prevent tau phosphorylation in neuronal cells (2009), Neurosci. Lett., 455, 191-194.
[Santo 2010] Santo, L.; Vallet, S.; Hideshima, T.; Cirstea, D.; Ikeda, H.; Pozzi, S.; Patel, K.; Okawa, Y.; Gorgun, G.; Perrone, G.; Calabrese, E.; Yule, M.; Squires, M.; Ladetto, M.; Boccadoro, M.; Richardson, P.G.; Munshi, N.C.; Anderson, K.C.; Raje, N. AT7519, a novel small molecule multi-cyclin-dependent kinase inhibitor, induces apoptosis in multiple myeloma via GSK-3beta activation and RNA polymerase II inhibition (2010), Oncogene, 29, 2325-2336.
[Thompson 2009] Thompson, A.J.; Williamson, R.; Schofield, E.; Stephenson, J.; Hanger, D.; Anderton, B. Quantitation of glycogen synthase kinase-3 sensitive proteins in neuronal membrane rafts (2009), Proteomics, 9, 3022-3035.
[Nehme 2015] Nehme, H.; Chantepie, S.; Defert, J.; Morin, P.; Papy-Garcia, D.; Nehme, R. New methods based on capillary electrophoresis for in vitro evaluation of protein tau phosphorylation by glycogen synthase kinase 3-beta (2015), Anal. Bioanal. Chem., 407, 2821-2828.
[Ye 2013] Ye, Q.; Li, M.; Zhou, Y.B.; Cao, J.Y.; Xu, L.; Li, Y.J.; Han, L.; Gao, J.R.; Hu, Y.Z.; Li, J. Design, synthesis, and evaluation of 3-aryl-4-pyrrolyl-maleimides as glycogen synthase kinase-3beta inhibitors (2013), Arch. Pharm., 346, 349-358.
[Saeki 2011] Saeki, K.; Machida, M.; Kinoshita, Y.; Takasawa, R.; Tanuma, S. Glycogen synthase kinase-3beta2 has lower phosphorylation activity to tau than glycogen synthase kinase-3beta1 (2011), Biol. Pharm. Bull., 34, 146-149.
[Liao 2015] Liao, J.C.; Yang, T.T.; Weng, R.R.; Kuo, C.T.; Chang, C.W. TTBK2: a tau protein kinase beyond tau phosphorylation (2015), BioMed Res. Int., 2015, 575170.
[Lund 2012] Lund, H.; Cowburn, R.F.; Gustafsson, E.; Stroemberg, K.; Svensson, A.; Dahllund, L.; Malinowsky, D.; Sunnemark, D. Tau-tubulin kinase 1 expression, phosphorylation and co-localization with phospho-Ser422 tau in the Alzheimers disease brain (2012), Brain Pathol., 23, 378-389.
[Xu 2010] Xu, J.; Sato, S.; Okuyama, S.; Swan, R.J.; Jacobsen, M.T.; Strunk, E.; Ikezu, T. Tau-tubulin kinase 1 enhances prefibrillar tau aggregation and motor neuron degeneration in P301L FTDP-17 tau-mutant mice (2010), FASEB J., 24, 2904-2915.
[Hanger 2011] Hanger, D.P.; Noble, W. Functional implications of glycogen synthase kinase-3-mediated tau phosphorylation (2011), Int. J. Alzheimers Dis., 2011, 352805.
[Kumar Dasappa 2013] Kumar Dasappa, J.; Nagendra, H.G. Preferential selectivity of inhibitors with human tau protein kinase gsk3beta elucidates their potential roles for off-target Alzheimers therapy (2013), Int. J. Alzheimers Dis., 2013, 809386.
[Buescher 2010] Buescher, J.L.; Phiel, C.J. A noncatalytic domain of glycogen synthase kinase-3 (GSK-3) is essential for activity (2010), J. Biol. Chem., 285, 7957-7963.
[Soutar 2010] Soutar, M.P.; Kim, W.Y.; Williamson, R.; Peggie, M.; Hastie, C.J.; McLauchlan, H.; Snider, W.D.; Gordon-Weeks, P.R.; Sutherland, C. Evidence that glycogen synthase kinase-3 isoforms have distinct substrate preference in the brain (2010), J. Neurochem., 115, 974-983.
[Ranganadha Reddy 2014] Ranganadha Reddy, A.; Venkateswarulu, T.; John Babu, D.; Shyamala Devi, N. Homology modeling, simulation and docking studies of Tau-protein kinase (2014), Res. J. Pharm. Technol., 7, 376-388.
[Jiang 2015] Jiang, J.; Wang, Z.H.; Qu, M.; Gao, D.; Liu, X.P.; Zhu, L.Q.; Wang, J.Z. Stimulation of EphB2 attenuates tau phosphorylation through PI3K/Akt-mediated inactivation of glycogen synthase kinase-3beta (2015), Sci. Rep., 5, 11765.
[Marcotte 2020] Marcotte, D.J.; Spilker, K.A.; Wen, D.; Hesson, T.; Patterson, T.A.; Kumar, P.R.; Chodaparambil, J.V. The crystal structure of the catalytic domain of tau tubulin kinase 2 in complex with a small-molecule inhibitor (2020), Acta Crystallogr. Sect. F, 76, 103-108 .
[Ikezu 2020] Ikezu, S.; Ingraham Dixie, K.L.; Koro, L.; Watanabe, T.; Kaibuchi, K.; Ikezu, T. Tau-tubulin kinase 1 and amyloid-beta peptide induce phosphorylation of collapsin response mediator protein-2 and enhance neurite degeneration in Alzheimer disease mouse models (2020), Acta Neuropathol. Commun., 8, 12 .
[Bao 2021] Bao, C.; Bajrami, B.; Marcotte, D.J.; Chodaparambil, J.V.; Kerns, H.M.; Henderson, J.; Wei, R.; Gao, B.; Dillon, G.M. Mechanisms of regulation and diverse activities of tau-tubulin kinase (TTBK) isoforms (2021), Cell. Mol. Neurobiol., 41, 669-685 .
[Nieding 2016] Nieding, K.; Matschke, V.; Meuth, S.G.; Lang, F.; Seebohm, G.; Strutz-Seebohm, N. Tau tubulin kinase TTBK2 sensitivity of glutamate receptor GluK2 (2016), Cell. Physiol. Biochem., 39, 1444-1452 .
[Nozal 2019] Nozal, V.; Martinez, A. Tau tubulin kinase 1 (TTBK1), a new player in the fight against neurodegenerative diseases (2019), Eur. J. Med. Chem., 161, 39-47 .
[Jana 2020] Jana, S.; Singh, S.K. Identification of human tau-tubulin kinase 1 inhibitors an integrated e-pharmacophore-based virtual screening and molecular dynamics simulation (2020), J. Biomol. Struct. Dyn., 38, 886-900 .
[Cortes-Gomez 2020] Cortes-Gomez, M.; Llorens-Alvarez, E.; Alom, J.; del Ser, T.; Avila, J.; Saez-Valero, J.; Garcia-Ayllon, M. Tau phosphorylation by glycogen synthase kinase 3beta modulates enzyme acetylcholinesterase expression (2020), J. Neurochem., 157, 2091-2105 .
[Llorach-Pares 2018] Llorach-Pares, L.; Nonell-Canals, A.; Avila, C.; Sanchez-Martinez, M. Kororamides, convolutamines, and indole derivatives as possible tau and dual-specificity kinase inhibitors for Alzheimer's disease A computational study (2018), Mar. Drugs, 16, 386 .
[Bernatik 2020] Bernatik, O.; Pejskova, P.; Vyslouzil, D.; Hanakova, K.; Zdrahal, Z.; Cajanek, L. Phosphorylation of multiple proteins involved in ciliogenesis by tau tubulin kinase 2 (2020), Mol. Biol. Cell, 31, 1032-1046 .